ZBTB39 (Homo sapiens): relations recorded in Comparative Toxicogenomics Database
Pathway Commons computed the links between genes from records about chemicals. Many just mean that two genes share a chemical or a treatment in the cited papers.

ZBTB39 has its expression controlled by NOG [PMID 27188386].
ZBTB39 is affected by CGP 52608 [PMID 28238834]; all-trans-retinoic acid [PMID 33167477]; aristolochic acid A [PMID 33212167]; benzo[a]pyrene [PMID 27901495]; butanal [PMID 26079696]; dicrotophos [PMID 28302478]; dorsomorphin [PMID 27188386]; doxorubicin [PMID 29803840]; lead(0) [PMID 28903495]; ozone [PMID 35430440]; pomalidomide [PMID 30067223]; valproic acid [PMID 25979313, 26272509, 27188386].
ZBTB39 is in a complex with RORA.